TUBG1
Organism: Homo sapiens

Complexes listed under this subunit:
1. TUBG1 x2 [PDB; PDB:3cb2]
2. TUBG1 x2, TUBA1B x2 [PDB; PDB:8va2]
3. TUBG1 x4, TUBGCP6, TUBGCP5, TUBGCP4 x2 [PDB; PDB:7qje]
4. TUBG1 x2, MZT2A, TUBGCP6, CDK5RAP2 x2, TUBGCP2 [PDB; PDB:9h9p]
5. HT_SC_Cluster109: CIT, TUBG1, SHROOM2, TUBGCP3, TUBGCP2, TUBG2 [Compleat]
6. 60S APC containing complex: TUBG1, APC, IQGAP1, TUBA1A [CORUM; PMID 17126424]
7. gamma-tubulin complex: TUBG1, TUBGCP3, TUBGCP2, TUBG2 [Compleat; PMID 9384578]
8. 60S APC containing complex: TUBG1, APC, IQGAP1, TUBA1B, TUBA1A, TUBA1C, TUBG2 [Compleat; PMID 17126424]
9. Gamma-tubulin complex: TUBG1 x14, TUBGCP3 x5, TUBGCP6, TUBGCP5, TUBGCP2 x5, TUBGCP4 x2 [CORUM, PDB; PMID 11694571; PDB:6v6s, PDB:8q62]
10. TUBG1 x6, MZT1 x2, TUBGCP3 x2, TUBGCP6, TUBGCP5 x2, TUBGCP2, TUBGCP4 x2 [PDB; PDB:7qjd, PDB:7qj0, PDB:7qj4, PDB:7qj3, PDB:7qj2, PDB:7qj1]
11. gamma-tubulin complex: CEP290, TUBG1, CKAP5, BLOC1S2, MARK4, UXT [Compleat; PMID 15381421, 14718566, 14594945, 16682973, 16221885, 9566969]
12. HT_DM_Cluster31: PHKG2, FAH, TUBG1, CORO1A, PHKA2, PHKA1, PHKG1, RILPL1, CELF3, CORO6, CELF5, PHKB, RILPL2, CELF6, RILP, CORO1B, MRPL1, CELF4, TUBG2, CORO1C [Compleat; PMID 22036573]